DTTP biosynthesis in Aeromonas salmonicida (strain A449)

Class: Pyrimidine metabolism

Member: Thymidylate synthase, gene thyA (ASA_0676), UniProt A4SIW7, EC 2.1.1.45
  dUMP + (6R)-5,10-methylene-5,6,7,8-tetrahydrofolate = 7,8-dihydrofolate + dTMP [RHEA:12104]
  Location: Cytoplasm
  Evidence for the pathway: by sequence model
